Tetrahydrofolate interconversion in Ehrlichia chaffeensis (strain ATCC CRL-10679 / Arkansas)

Class: One-carbon metabolism

Member: Bifunctional protein FolD, gene folD (ECH_0324), UniProt Q2GHD8, EC 1.5.1.5, 3.5.4.9
  (6R)-5,10-methylene-5,6,7,8-tetrahydrofolate + NADP(+) = (6R)-5,10-methenyltetrahydrofolate + NADPH [RHEA:22812]
  (6R)-5,10-methenyltetrahydrofolate + H2O = (6R)-10-formyltetrahydrofolate + H(+) [RHEA:23700]
  Evidence for the pathway: by sequence model
Member: Serine hydroxymethyltransferase, gene glyA (ECH_0311), UniProt Q2GHF1, EC 2.1.2.1
  (6R)-5,10-methylene-5,6,7,8-tetrahydrofolate + glycine + H2O = (6S)-5,6,7,8-tetrahydrofolate + L-serine [RHEA:15481]
  Cofactors: pyridoxal 5'-phosphate
  Location: Cytoplasm
  Evidence for the pathway: by sequence model
